Genes and biological pathways that were involved in regulation of anthocyanin accumulation promoted by hematin
Comparative Transcriptome Analysis Reveals Effects of Exogenous Hematin on Anthocyanin Biosynthesis during Strawberry Fruit Ripening. Yi Li, et al. Int J Genomics. 2016;2016:6762731. PMC5198259, F5

Genes and biological pathways that were involved in regulation of anthocyanin accumulation promoted by hematin. Outermost box represents the cell wall. Bilayer oval shape represents the plastid. The red-brown ring and network represent the nuclear and endoplasmic reticulum, respectively. The red crescent represents the vacuole. The box in the nucleus represents transcription factors (TFs). Yellow MYB, green WD40, and red bHLH represent a ternary transcription factor complex which transcribes anthocyanin biosynthesis genes. The circled numbers represent biological pathways involved in the regulation of anthocyanin accumulation promoted by hematin. ① represents the phytochrome regulation pathway. ② represents the starch and sucrose pathway. ③, ④, ⑤, and ⑥ represent phytohormones ABA, JA, Auxin, and CTK regulation pathways, respectively. ⑦ represents the Ca2+ regulation pathway. Pfr represents the far-red phytochrome. PIF3 represents phytochrome-interacting factor. Each anthocyanin biosynthesis regulatory pathway related gene is in .
